RHEA:84267: 24-epi-castasterone(in) + ATP + H2O = 24-epi-castasterone(out) + ADP + phosphate + H(+)

Left side:
- 24-epi-castasterone (inside): CHEBI:233658; formula C28H48O5, charge 0; SMILES CC(C)[C@@H](C)[C@@H](O)[C@H](O)[C@@H](C)[C@H]1CC[C@H]2[C@@H]3CC(=O)[C@H]4C[C@H](O)[C@H](O)C[C@]4(C)[C@H]3CC[C@]12C
- ATP [ATP(4−)]: CHEBI:30616; formula C10H12N5O13P3, charge -4; SMILES Nc1ncnc2c1ncn2[C@@H]1O[C@H](COP(=O)([O-])OP(=O)([O-])OP(=O)([O-])[O-])[C@@H](O)[C@H]1O
- H2O [water]: CHEBI:15377; formula H2O, charge 0; SMILES O
Right side:
- 24-epi-castasterone (outside): CHEBI:233658; formula C28H48O5, charge 0; SMILES CC(C)[C@@H](C)[C@@H](O)[C@H](O)[C@@H](C)[C@H]1CC[C@H]2[C@@H]3CC(=O)[C@H]4C[C@H](O)[C@H](O)C[C@]4(C)[C@H]3CC[C@]12C
- ADP [ADP(3−)]: CHEBI:456216; formula C10H12N5O10P2, charge -3; SMILES Nc1ncnc2c1ncn2[C@@H]1O[C@H](COP(=O)([O-])OP(=O)([O-])[O-])[C@@H](O)[C@H]1O
- phosphate [hydrogenphosphate]: CHEBI:43474; formula HO4P, charge -2; SMILES O=P([O-])([O-])O
- H(+) [hydron]: CHEBI:15378; formula H, charge 1; SMILES [H+]
Reaction SMILES (left to right): [H][C@@]12CC(=O)[C@@]3([H])C[C@H](O)[C@H](O)C[C@]3(C)[C@@]1([H])CC[C@@]1(C)[C@@]2([H])CC[C@]1([H])[C@H](C)[C@@H](O)[C@H](O)[C@H](C)C(C)C.NC1=NC=NC2=C1N=CN2[C@@H]1O[C@H](COP(=O)([O-])OP(=O)([O-])OP(=O)([O-])[O-])[C@@H](O)[C@H]1O.[H]O[H]>>[H][C@@]12CC(=O)[C@@]3([H])C[C@H](O)[C@H](O)C[C@]3(C)[C@@]1([H])CC[C@@]1(C)[C@@]2([H])CC[C@]1([H])[C@H](C)[C@@H](O)[C@H](O)[C@H](C)C(C)C.NC1=NC=NC2=C1N=CN2[C@@H]1O[C@H](COP(=O)([O-])OP(=O)([O-])[O-])[C@@H](O)[C@H]1O.O=P([O-])([O-])O.[H+]
Status: approved, transport across a membrane, chemically balanced.

Enzymes curated in Swiss-Prot (2 proteins, 1 organisms):
- Arabidopsis thaliana (Mouse-ear cress): ABCB19, ABC transporter B family member 19 (Q9LJX0; physiological direction left-to-right; experimental; PMID:39497419); ABCB1, ABC transporter B family member 1 (Q9ZR72; physiological direction left-to-right; experimental; PMID:39497419)

Literature: PMID:39497419, PMID:38513023
